MNXR150496: chlorophyll chlorophyllidohydrolase

Reaction: Chlorophyll b + H2O = chlorophyllide b + phytol
Mass and charge balanced.
EC numbers: 3.1.1.14 (chlorophyllase)

The same reaction in each source database:
- KEGG R09068 (chlorophyll chlorophyllidohydrolase): Chlorophyll b + H2O <=> Chlorophyllide b + Phytol
- ModelSEED rxn15938 (chlorophyll chlorophyllidohydrolase; R09068): H2O + Chlorophyll b = 2 H+ + Phytol + Chlorophyllide b
